Organism: Pseudomonas aeruginosa PAO1
General function: regulation of transcription, DNA-templated
Specific function: sequence-specific DNA binding transcription factor activity

Protein: probable transcriptional regulator (PA0123)